Enzyme: calcidiol 1-monooxygenase
EC 1.14.15.18
Class: Oxidoreductases > Acting on paired donors, with incorporation or reduction of molecular oxygen > With reduced iron-sulfur protein as one donor, and incorporation of one atom of oxygen into the other donor
Systematic name: calcidiol,adrenodoxin:oxygen oxidoreductase (1-hydroxylating)
Also called: 25-hydroxycholecalciferol 1-hydroxylase; 25-hydroxycholecalciferol 1-monooxygenase; 1-hydroxylase-25-hydroxyvitamin D3; 25-hydroxy D3-1alpha-hydroxylase; 25-hydroxycholecalciferol 1alpha-hydroxylase; 25-hydroxyvitamin D3 1alpha-hydroxylase

Reaction:
  (1) calcidiol + 2 reduced adrenodoxin + 2 H+ + O2 = calcitriol + 2 oxidized adrenodoxin + H2O
  (2) secalciferol + 2 reduced adrenodoxin + 2 H+ + O2 = calcitetrol + 2 oxidized adrenodoxin + H2O

Reactions in KEGG:
  Calcidiol + 2 Reduced adrenal ferredoxin + 2 H+ + Oxygen <=> Calcitriol + Oxidized adrenal ferredoxin + H2O (R03610)
  Secalciferol + 2 Reduced adrenal ferredoxin + 2 H+ + Oxygen <=> Calcitetrol + Oxidized adrenal ferredoxin + H2O (R11324)

Substrates:
  calcidiol; reduced adrenodoxin; H+; O2; secalciferol

Products:
  calcitriol; oxidized adrenodoxin; H2O; calcitetrol

Pathways:
  Steroid biosynthesis (map00100)
  Metabolic pathways (map01100)

Comment:
  A P-450 (heme-thiolate) enzyme found in mammals.

Orthologs:
  calcidiol 1-monooxygenase (25-hydroxyvitamin D3 1alpha-hydroxylase) (CYP27B1, K07438): human CYP27B1

History:
  EC 1.14.15.18 created 1976 as EC 1.14.13.13, transferred 2016 to EC 1.14.15.18

References:
  Gray RW et al. 25-Hydroxycholecalciferol-1-hydroxylase. Subcellular location and properties. J Biol Chem 247:7528-32 (1972) PMID:4404596
  Sakaki T et al. Enzymatic properties of mouse 25-hydroxyvitamin D3 1 alpha-hydroxylase expressed  in Escherichia coli. Eur J Biochem 259:731-8 (1999) PMID:10092858
  Sawada N et al. Enzymatic properties of human 25-hydroxyvitamin D3 1alpha-hydroxylase coexpression with adrenodoxin and NADPH-adrenodoxin reductase in Escherichia coli. Eur J Biochem 265:950-6 (1999) PMID:10518789
